Pathway figure: Spermidine activates RIP1 deubiquitination to inhibit TNF-Alpha-induced NFKB/p65 signaling pathway in osteoarthritis
Paper: Spermidine activates RIP1 deubiquitination to inhibit TNF-α-induced NF-κB/p65 signaling pathway in osteoarthritis. Zhong Chen, et al. Cell Death Dis. 2020 Jul;11(7):503. PMC7338517, Fig. 6
Candidate Homo sapiens genes, from OCR of the figure and alias matching: IL6, MMP3, MMP13

Caption: The RIP1 ubiquitination that inhibited by spermidine resulting in the decreased phosphorylation of the IKK complex including the most important p65 transcription pathways. Afterward, the inflammatory cytokines such as IL-6, IL-8 and TNF-a, were decreasingly secreted by FLS. The decreased infiltration of inflammatory cytokines on cartilage, which ameliorate the degenerative expression of chondrocytes including Aggrecan, Collagen10, ADAMTS4, ADAMTS5, MMP3 and MMP13, and finally alleviate the progression of OA.
